Pathway figure: Pulmonary vascular responses to hypoxia with emphasis on the role of HIF isoforms in remodeling
Paper: Thin Air, Thick Vessels: Historical and Current Perspectives on Hypoxic Pulmonary Hypertension. Jason M. Young, et al. Front Med (Lausanne). 2019;6:93. PMC6504829, F1
Text mining of the figure suggests these Mus musculus genes: Vhl, oh, Cxcl12

Caption: Pulmonary vascular responses to hypoxia with emphasis on the role of HIF isoforms in remodeling. The right upper branch of this vessel depicts vasoconstriction in acute hypoxia, occurring due to alterations in redox and NO signaling and release of vasoactive mediators. The lower branch indicates remodeling in the context of sustained hypoxic exposure and illustrates HIF-dependent processes revealed by tissue-specific deletion of HIF-isoforms in endothelial cells (HIF-2α) or smooth muscle cells (HIF-1α). Below the vessel, a schematic shows degradation of hydroxylated HIF-α subunits in normoxia via the von-Hippel Lindau (VHL) pathway. In hypoxia or following treatment with prolyl hydroxylase inhibitors (PHDi), HIF-α stabilization and dimerization with HIF-β occurs, leading to transcription of target genes. HIF inhibitors (HIFi) with specific activity against HIF-2α are in clinical development.
